SPEM3 (Homo sapiens): relations recorded in Comparative Toxicogenomics Database

SPEM3 is affected by aristolochic acid A [PMID 33212167].